Curated chemical-gene interactions, Comparative Toxicogenomics Database (part 3 of 3)
Organism: Rattus norvegicus

- [Diethylnitrosamine co-treated with the compound] affects the expression of PNP mRNA (PMID 17602206)
- [Diethylnitrosamine co-treated with the compound] affects the expression of POLE4 mRNA (PMID 17602206)
- [Diethylnitrosamine co-treated with the compound] affects the expression of POLG mRNA (PMID 17602206)
- [Diethylnitrosamine co-treated with the compound] affects the expression of POLG2 mRNA (PMID 17602206)
- [Diethylnitrosamine co-treated with the compound] affects the expression of POLR1C mRNA (PMID 17602206)
- [Diethylnitrosamine co-treated with the compound] affects the expression of POLR1E mRNA (PMID 17602206)
- [Diethylnitrosamine co-treated with the compound] affects the expression of POLR2F mRNA (PMID 17602206)
- [Diethylnitrosamine co-treated with the compound] affects the expression of POLR3A mRNA (PMID 17602206)
- [Diethylnitrosamine co-treated with the compound] affects the expression of PON1 mRNA (PMID 17602206)
- [Diethylnitrosamine co-treated with the compound] affects the expression of POR mRNA (PMID 17602206)
- the compound binds to and results in increased activity of PPARA protein (PMID 15788368)
- [Diethylnitrosamine co-treated with the compound] affects the expression of PPIL3 mRNA (PMID 17602206)
- [Diethylnitrosamine co-treated with the compound] affects the expression of PPM1B mRNA (PMID 17602206)
- [Diethylnitrosamine co-treated with the compound] affects the expression of PPP1R3C mRNA (PMID 17602206)
- [Diethylnitrosamine co-treated with the compound] affects the expression of PRDX4 mRNA (PMID 17602206)
- [Diethylnitrosamine co-treated with the compound] affects the expression of PRKD3 mRNA (PMID 17602206)
- [Diethylnitrosamine co-treated with the compound] affects the expression of PRLR mRNA (PMID 17602206)
- [Diethylnitrosamine co-treated with the compound] affects the expression of PRMT1 mRNA (PMID 17602206)
- [Diethylnitrosamine co-treated with the compound] affects the expression of PRMT5 mRNA (PMID 17602206)
- [Diethylnitrosamine co-treated with the compound] affects the expression of PSAT1 mRNA (PMID 17602206)
- [Diethylnitrosamine co-treated with the compound] affects the expression of PSMB10 mRNA (PMID 17602206)
- [Diethylnitrosamine co-treated with the compound] affects the expression of PTBP1 mRNA (PMID 17602206)
- [Diethylnitrosamine co-treated with the compound] affects the expression of PTH1R mRNA (PMID 17602206)
- [Diethylnitrosamine co-treated with the compound] affects the expression of PTMA mRNA (PMID 17602206)
- [Diethylnitrosamine co-treated with the compound] affects the expression of PTPRD mRNA (PMID 17602206)
- [Diethylnitrosamine co-treated with the compound] affects the expression of PTPRF mRNA (PMID 17602206)
- [Diethylnitrosamine co-treated with the compound] affects the expression of PTPRJ mRNA (PMID 17602206)
- [Diethylnitrosamine co-treated with the compound] affects the expression of PUS1 mRNA (PMID 17602206)
- [Diethylnitrosamine co-treated with the compound] affects the expression of QPRT mRNA (PMID 17602206)
- [Diethylnitrosamine co-treated with the compound] affects the expression of RAB11B mRNA (PMID 17602206)
- [Diethylnitrosamine co-treated with the compound] affects the expression of RAB3D mRNA (PMID 17602206)
- [Diethylnitrosamine co-treated with the compound] affects the expression of RAB6A mRNA (PMID 17602206)
- [Diethylnitrosamine co-treated with the compound] affects the expression of RAN mRNA (PMID 17602206)
- [Diethylnitrosamine co-treated with the compound] affects the expression of RAPGEF4 mRNA (PMID 17602206)
- [Diethylnitrosamine co-treated with the compound] affects the expression of RASD1 mRNA (PMID 17602206)
- [Diethylnitrosamine co-treated with the compound] affects the expression of RB1 mRNA (PMID 17602206)
- [Diethylnitrosamine co-treated with the compound] affects the expression of RDH7 mRNA (PMID 17602206)
- [Diethylnitrosamine co-treated with the compound] affects the expression of RECQL mRNA (PMID 17602206)
- [Diethylnitrosamine co-treated with the compound] affects the expression of REXO2 mRNA (PMID 17602206)
- [Diethylnitrosamine co-treated with the compound] affects the expression of RGN mRNA (PMID 17602206)
- [Diethylnitrosamine co-treated with the compound] affects the expression of RGS16 mRNA (PMID 17602206)
- [Diethylnitrosamine co-treated with the compound] affects the expression of RHOQ mRNA (PMID 17602206)
- [Diethylnitrosamine co-treated with the compound] affects the expression of RNASEH2A mRNA (PMID 17602206)
- [Diethylnitrosamine co-treated with the compound] affects the expression of ROCK1 mRNA (PMID 17602206)
- [Diethylnitrosamine co-treated with the compound] affects the expression of RPL10 mRNA (PMID 17602206)
- [Diethylnitrosamine co-treated with the compound] affects the expression of RPL13 mRNA (PMID 17602206)
- [Diethylnitrosamine co-treated with the compound] affects the expression of RPL18 mRNA (PMID 17602206)
- [Diethylnitrosamine co-treated with the compound] affects the expression of RPL22 mRNA (PMID 17602206)
- [Diethylnitrosamine co-treated with the compound] affects the expression of RPL24 mRNA (PMID 17602206)
- [Diethylnitrosamine co-treated with the compound] affects the expression of RPL27 mRNA (PMID 17602206)
- [Diethylnitrosamine co-treated with the compound] affects the expression of RPL28 mRNA (PMID 17602206)
- [Diethylnitrosamine co-treated with the compound] affects the expression of RPL3 mRNA (PMID 17602206)
- [Diethylnitrosamine co-treated with the compound] affects the expression of RPL32 mRNA (PMID 17602206)
- [Diethylnitrosamine co-treated with the compound] affects the expression of RPL34 mRNA (PMID 17602206)
- [Diethylnitrosamine co-treated with the compound] affects the expression of RPL37 mRNA (PMID 17602206)
- [Diethylnitrosamine co-treated with the compound] affects the expression of RPL41 mRNA (PMID 17602206)
- [Diethylnitrosamine co-treated with the compound] affects the expression of RPL8 mRNA (PMID 17602206)
- [Diethylnitrosamine co-treated with the compound] affects the expression of RPN2 mRNA (PMID 17602206)
- [Diethylnitrosamine co-treated with the compound] affects the expression of RPS10 mRNA (PMID 17602206)
- [Diethylnitrosamine co-treated with the compound] affects the expression of RPS15 mRNA (PMID 17602206)
- [Diethylnitrosamine co-treated with the compound] affects the expression of RPS15A mRNA (PMID 17602206)
- [Diethylnitrosamine co-treated with the compound] affects the expression of RPS18 mRNA (PMID 17602206)
- [Diethylnitrosamine co-treated with the compound] affects the expression of RPS2 mRNA (PMID 17602206)
- [Diethylnitrosamine co-treated with the compound] affects the expression of RPS24 mRNA (PMID 17602206)
- [Diethylnitrosamine co-treated with the compound] affects the expression of RPS27 mRNA (PMID 17602206)
- [Diethylnitrosamine co-treated with the compound] affects the expression of RPS29 mRNA (PMID 17602206)
- [Diethylnitrosamine co-treated with the compound] affects the expression of RPS3 mRNA (PMID 17602206)
- [Diethylnitrosamine co-treated with the compound] affects the expression of RPS3A mRNA (PMID 17602206)
- [Diethylnitrosamine co-treated with the compound] affects the expression of RPS5 mRNA (PMID 17602206)
- [Diethylnitrosamine co-treated with the compound] affects the expression of RPS6 mRNA (PMID 17602206)
- [Diethylnitrosamine co-treated with the compound] affects the expression of RPS9 mRNA (PMID 17602206)
- [Diethylnitrosamine co-treated with the compound] affects the expression of RRS1 mRNA (PMID 17602206)
- [Diethylnitrosamine co-treated with the compound] affects the expression of RT1-DA mRNA (PMID 17602206)
- [Diethylnitrosamine co-treated with the compound] affects the expression of RT1-T24-4 mRNA (PMID 17602206)
- [Diethylnitrosamine co-treated with the compound] affects the expression of RTF1 mRNA (PMID 17602206)
- [Diethylnitrosamine co-treated with the compound] affects the expression of RWDD2B mRNA (PMID 17602206)
- [Diethylnitrosamine co-treated with the compound] affects the expression of S100A10 mRNA (PMID 17602206)
- [Diethylnitrosamine co-treated with the compound] affects the expression of S1PR1 mRNA (PMID 17602206)
- [Diethylnitrosamine co-treated with the compound] affects the expression of SAH mRNA (PMID 17602206)
- [Diethylnitrosamine co-treated with the compound] affects the expression of SAR1B mRNA (PMID 17602206)
- [Diethylnitrosamine co-treated with the compound] affects the expression of SCARB1 mRNA (PMID 17602206)
- [Diethylnitrosamine co-treated with the compound] affects the expression of SCP2 mRNA (PMID 17602206)
- [Diethylnitrosamine co-treated with the compound] affects the expression of SDC2 mRNA (PMID 17602206)
- [Diethylnitrosamine co-treated with the compound] affects the expression of SDHD mRNA (PMID 17602206)
- [Diethylnitrosamine co-treated with the compound] affects the expression of SEC61A1 mRNA (PMID 17602206)
- [Diethylnitrosamine co-treated with the compound] affects the expression of SEC62 mRNA (PMID 17602206)
- [Diethylnitrosamine co-treated with the compound] affects the expression of SEL1L mRNA (PMID 17602206)
- [Diethylnitrosamine co-treated with the compound] affects the expression of SEMA6D mRNA (PMID 17602206)
- [Diethylnitrosamine co-treated with the compound] affects the expression of SERBP1 mRNA (PMID 17602206)
- [Diethylnitrosamine co-treated with the compound] affects the expression of SERPINA7 mRNA (PMID 17602206)
- [Diethylnitrosamine co-treated with the compound] affects the expression of SFXN1 mRNA (PMID 17602206)
- [Diethylnitrosamine co-treated with the compound] affects the expression of SGPP1 mRNA (PMID 17602206)
- [Diethylnitrosamine co-treated with the compound] affects the expression of SIDT2 mRNA (PMID 17602206)
- [Diethylnitrosamine co-treated with the compound] affects the expression of SIGMAR1 mRNA (PMID 17602206)
- [Diethylnitrosamine co-treated with the compound] affects the expression of SKIC8 mRNA (PMID 17602206)
- [Diethylnitrosamine co-treated with the compound] affects the expression of SLC16A10 mRNA (PMID 17602206)
- [Diethylnitrosamine co-treated with the compound] affects the expression of SLC17A1 mRNA (PMID 17602206)
- [Diethylnitrosamine co-treated with the compound] affects the expression of SLC17A3 mRNA (PMID 17602206)
- [Diethylnitrosamine co-treated with the compound] affects the expression of SLC22A5 mRNA (PMID 17602206)
- [Diethylnitrosamine co-treated with the compound] affects the expression of SLC22A9 mRNA (PMID 17602206)
- [Diethylnitrosamine co-treated with the compound] affects the expression of SLC26A1 mRNA (PMID 17602206)
- [Diethylnitrosamine co-treated with the compound] affects the expression of SLC27A2 mRNA (PMID 17602206)
- [Diethylnitrosamine co-treated with the compound] affects the expression of SLC28A2 mRNA (PMID 17602206)
- [Diethylnitrosamine co-treated with the compound] affects the expression of SLC31A1 mRNA (PMID 17602206)
- [Diethylnitrosamine co-treated with the compound] affects the expression of SLC38A3 mRNA (PMID 17602206)
- [Diethylnitrosamine co-treated with the compound] affects the expression of SLC39A7 mRNA (PMID 17602206)
- [Diethylnitrosamine co-treated with the compound] affects the expression of SLC3A2 mRNA (PMID 17602206)
- [Diethylnitrosamine co-treated with the compound] affects the expression of SLC7A2 mRNA (PMID 17602206)
- [Diethylnitrosamine co-treated with the compound] affects the expression of SLC7A7 mRNA (PMID 17602206)
- [Diethylnitrosamine co-treated with the compound] affects the expression of SLCO1A1 mRNA (PMID 17602206)
- [Diethylnitrosamine co-treated with the compound] affects the expression of SLCO1B2 mRNA (PMID 17602206)
- [Diethylnitrosamine co-treated with the compound] affects the expression of SMAD1 mRNA (PMID 17602206)
- [Diethylnitrosamine co-treated with the compound] affects the expression of SMN1 mRNA (PMID 17602206)
- [Diethylnitrosamine co-treated with the compound] affects the expression of SMURF2 mRNA (PMID 17602206)
- [Diethylnitrosamine co-treated with the compound] affects the expression of SND1 mRNA (PMID 17602206)
- [Diethylnitrosamine co-treated with the compound] affects the expression of SOD2 mRNA (PMID 17602206)
- [Diethylnitrosamine co-treated with the compound] affects the expression of SORL1 mRNA (PMID 17602206)
- [Diethylnitrosamine co-treated with the compound] affects the expression of SPART mRNA (PMID 17602206)
- [Diethylnitrosamine co-treated with the compound] affects the expression of SPRYD4 mRNA (PMID 17602206)
- [Diethylnitrosamine co-treated with the compound] affects the expression of SRD5A1 mRNA (PMID 17602206)
- [Diethylnitrosamine co-treated with the compound] affects the expression of SRM mRNA (PMID 17602206)
- [Diethylnitrosamine co-treated with the compound] affects the expression of SSX2IP mRNA (PMID 17602206)
- [Diethylnitrosamine co-treated with the compound] affects the expression of ST6GAL1 mRNA (PMID 17602206)
- [Diethylnitrosamine co-treated with the compound] affects the expression of SUCLA2 mRNA (PMID 17602206)
- [Diethylnitrosamine co-treated with the compound] affects the expression of SUCLG2 mRNA (PMID 17602206)
- [Diethylnitrosamine co-treated with the compound] affects the expression of SULT1E1 mRNA (PMID 17602206)
- [Diethylnitrosamine co-treated with the compound] affects the expression of SULT2A6 mRNA (PMID 17602206)
- [Diethylnitrosamine co-treated with the compound] affects the expression of SUPT5H mRNA (PMID 17602206)
- [Diethylnitrosamine co-treated with the compound] affects the expression of SYCP3 mRNA (PMID 17602206)
- [Diethylnitrosamine co-treated with the compound] affects the expression of TAC2 mRNA (PMID 17602206)
- [Diethylnitrosamine co-treated with the compound] affects the expression of TARS2 mRNA (PMID 17602206)
- [Diethylnitrosamine co-treated with the compound] affects the expression of TBC1D23 mRNA (PMID 17602206)
- [Diethylnitrosamine co-treated with the compound] affects the expression of TBL1XR1 mRNA (PMID 17602206)
- [Diethylnitrosamine co-treated with the compound] affects the expression of TBL3 mRNA (PMID 17602206)
- [Diethylnitrosamine co-treated with the compound] affects the expression of TBRG4 mRNA (PMID 17602206)
- [Diethylnitrosamine co-treated with the compound] affects the expression of TC2N mRNA (PMID 17602206)
- [Diethylnitrosamine co-treated with the compound] affects the expression of TCEA1 mRNA (PMID 17602206)
- [Diethylnitrosamine co-treated with the compound] affects the expression of TFF3 mRNA (PMID 17602206)
- [Diethylnitrosamine co-treated with the compound] affects the expression of TFPI mRNA (PMID 17602206)
- [Diethylnitrosamine co-treated with the compound] affects the expression of TGFBI mRNA (PMID 17602206)
- [Diethylnitrosamine co-treated with the compound] affects the expression of THOP1 mRNA (PMID 17602206)
- [Diethylnitrosamine co-treated with the compound] affects the expression of TIMM10B mRNA (PMID 17602206)
- [Diethylnitrosamine co-treated with the compound] affects the expression of TIMM13 mRNA (PMID 17602206)
- [Diethylnitrosamine co-treated with the compound] affects the expression of TIMM8A mRNA (PMID 17602206)
- [Diethylnitrosamine co-treated with the compound] affects the expression of TIMM8B mRNA (PMID 17602206)
- [Diethylnitrosamine co-treated with the compound] affects the expression of TIMM9 mRNA (PMID 17602206)
- [Diethylnitrosamine co-treated with the compound] affects the expression of TM2D1 mRNA (PMID 17602206)
- [Diethylnitrosamine co-treated with the compound] affects the expression of TMEM126A mRNA (PMID 17602206)
- [Diethylnitrosamine co-treated with the compound] affects the expression of TMEM30A mRNA (PMID 17602206)
- [Diethylnitrosamine co-treated with the compound] affects the expression of TMSB10 mRNA (PMID 17602206)
- [Diethylnitrosamine co-treated with the compound] affects the expression of TMT1A mRNA (PMID 17602206)
- [Diethylnitrosamine co-treated with the compound] affects the expression of TNFAIP1 mRNA (PMID 17602206)
- [Diethylnitrosamine co-treated with the compound] affects the expression of TNKS2 mRNA (PMID 17602206)
- [Diethylnitrosamine co-treated with the compound] affects the expression of TOMM22 mRNA (PMID 17602206)
- [Diethylnitrosamine co-treated with the compound] affects the expression of TOR3A mRNA (PMID 17602206)
- [Diethylnitrosamine co-treated with the compound] affects the expression of TP53 mRNA (PMID 17602206)
- [Diethylnitrosamine co-treated with the compound] affects the expression of TRAP1 mRNA (PMID 17602206)
- [Diethylnitrosamine co-treated with the compound] affects the expression of TRIM2 mRNA (PMID 17602206)
- [Diethylnitrosamine co-treated with the compound] affects the expression of TRIM32 mRNA (PMID 17602206)
- [Diethylnitrosamine co-treated with the compound] affects the expression of TRPM4 mRNA (PMID 17602206)
- [the compound co-treated with Diethylnitrosamine] results in decreased expression of TSC22D1 mRNA (PMID 15833021)
- [Diethylnitrosamine co-treated with the compound] affects the expression of TSPAN12 mRNA (PMID 17602206)
- [Diethylnitrosamine co-treated with the compound] affects the expression of TUFM mRNA (PMID 17602206)
- [Diethylnitrosamine co-treated with the compound] affects the expression of TXN1 mRNA (PMID 17602206)
- [Diethylnitrosamine co-treated with the compound] affects the expression of UBL3 mRNA (PMID 17602206)
- [Diethylnitrosamine co-treated with the compound] affects the expression of UGT2A1 mRNA (PMID 17602206)
- [Diethylnitrosamine co-treated with the compound] affects the expression of UGT2B1 mRNA (PMID 17602206)
- UGT2B1 protein results in increased glucuronidation of the compound (PMID 8302279)
- [Diethylnitrosamine co-treated with the compound] affects the expression of UMPS mRNA (PMID 17602206)
- [Diethylnitrosamine co-treated with the compound] affects the expression of UQCRFS1 mRNA (PMID 17602206)
- [Diethylnitrosamine co-treated with the compound] affects the expression of USP18 mRNA (PMID 17602206)
- [Diethylnitrosamine co-treated with the compound] affects the expression of UST4R mRNA (PMID 17602206)
- [Diethylnitrosamine co-treated with the compound] affects the expression of UST5R mRNA (PMID 17602206)
- [Diethylnitrosamine co-treated with the compound] affects the expression of UTP4 mRNA (PMID 17602206)
- [Diethylnitrosamine co-treated with the compound] affects the expression of VCAM1 mRNA (PMID 17602206)
- [Diethylnitrosamine co-treated with the compound] affects the expression of VDAC1 mRNA (PMID 17602206)
- [Diethylnitrosamine co-treated with the compound] affects the expression of VKORC1 mRNA (PMID 17602206)
- [Diethylnitrosamine co-treated with the compound] affects the expression of VRK3 mRNA (PMID 17602206)
- [Diethylnitrosamine co-treated with the compound] affects the expression of WDR21 mRNA (PMID 17602206)
- [Diethylnitrosamine co-treated with the compound] affects the expression of WDR46 mRNA (PMID 17602206)
- [Diethylnitrosamine co-treated with the compound] affects the expression of WDR5 mRNA (PMID 17602206)
- [Diethylnitrosamine co-treated with the compound] affects the expression of WDR6 mRNA (PMID 17602206)
- [Diethylnitrosamine co-treated with the compound] affects the expression of WIPF1 mRNA (PMID 17602206)
- [Diethylnitrosamine co-treated with the compound] affects the expression of XDH mRNA (PMID 17602206)
- [Diethylnitrosamine co-treated with the compound] affects the expression of XLKD1 mRNA (PMID 17602206)
- [Diethylnitrosamine co-treated with the compound] affects the expression of XRCC5 mRNA (PMID 17602206)
- [Diethylnitrosamine co-treated with the compound] affects the expression of XYLT2 mRNA (PMID 17602206)
- [Diethylnitrosamine co-treated with the compound] affects the expression of YEATS4 mRNA (PMID 17602206)
- [Diethylnitrosamine co-treated with the compound] affects the expression of YWHAG mRNA (PMID 17602206)
- [Diethylnitrosamine co-treated with the compound] affects the expression of ZMYND11 mRNA (PMID 17602206)

Compound: Clofibric Acid (MeSH D002995)
